Organism: Homo sapiens
Source: PhosphoSitePlus regulatory sites

Modified sites with a known effect (1):
- K32 ubiquitylation: RRIEELNkTANGNVE | domain BAH | function: protein degradation | PMID 26676607

Protein: MTA2 (metastasis associated 1 family member 2)
Protein type: DEACETYLASE; DNA-binding; Deacetylase; Motility/polarity/chemotaxis; Nuclear receptor co-regulator; Transcription factor
UniProt: O94776
